sodium arsenite (part 49 of 66)
Homo sapiens, Comparative Toxicogenomics Database, MeSH C017947

- [[sodium arsenite results in increased abundance of Arsenic] co-treated with [manganese chloride results in increased abundance of Manganese]] results in decreased expression of WNK4 mRNA (PMID 39836092)
- [sodium arsenite results in increased abundance of Arsenic] which results in decreased expression of WNK4 mRNA (PMID 39836092)
- [sodium arsenite co-treated with Cadmium Chloride co-treated with chromic oxide co-treated with chromous chloride co-treated with lead acetate] results in decreased expression of WNT1 mRNA (PMID 12634122)
- [sodium arsenite co-treated with monomethylarsonic acid co-treated with Cacodylic Acid] affects the expression of WNT1 mRNA (PMID 23192986)
- [sodium arsenite co-treated with Cadmium Chloride co-treated with chromic oxide co-treated with chromous chloride co-treated with lead acetate] results in decreased expression of WNT2 mRNA (PMID 12634122)
- [[sodium arsenite results in increased abundance of Arsenic] co-treated with [manganese chloride results in increased abundance of Manganese]] results in decreased expression of WNT2B mRNA (PMID 39836092)
- [sodium arsenite results in increased abundance of Arsenic] which results in decreased expression of WNT2B mRNA (PMID 39836092)
- [sodium arsenite results in increased abundance of Arsenic] which results in decreased expression of WSB2 mRNA (PMID 39836092)
- [[sodium arsenite results in increased abundance of Arsenic] co-treated with [manganese chloride results in increased abundance of Manganese]] results in increased expression of WT1 mRNA (PMID 39836092)
- [sodium arsenite results in increased abundance of Arsenic] which results in increased expression of WT1 mRNA (PMID 39836092)
- Acetylcysteine inhibits the reaction [sodium arsenite results in increased expression of WTAP mRNA] (PMID 31004932)
- Acetylcysteine inhibits the reaction [sodium arsenite results in increased expression of WTAP protein] (PMID 31004932)
- Decitabine inhibits the reaction [sodium arsenite results in decreased expression of WWOX protein] (PMID 23618899)
- U 0126 inhibits the reaction [sodium arsenite results in decreased expression of WWOX protein] (PMID 23618899)
- [sodium arsenite results in increased abundance of Arsenic] which results in decreased expression of WWP2 mRNA (PMID 39836092)
- [sodium arsenite results in increased abundance of Arsenic] which results in increased expression of WWTR1 mRNA (PMID 39836092)
- [[sodium arsenite results in increased abundance of Arsenic] co-treated with [manganese chloride results in increased abundance of Manganese]] results in increased expression of XAB2 mRNA (PMID 39836092)
- sodium arsenite results in increased expression of and results in increased splicing of XBP1 mRNA (PMID 28973481)
- benzyloxycarbonylleucyl-leucyl-leucine aldehyde inhibits the reaction [sodium arsenite results in decreased expression of XIAP protein] (PMID 22627131)
- [Polystyrenes results in increased abundance of Microplastics] promotes the reaction [sodium arsenite results in increased expression of XIAP mRNA] (PMID 38100851)
- [sodium arsenite results in increased abundance of Arsenic] which results in increased expression of XIAP mRNA (PMID 39836092)
- sodium arsenite results in increased ubiquitination of and results in increased degradation of XIAP protein (PMID 22627131)
- XIAP results in decreased susceptibility to sodium arsenite (PMID 22627131)
- sodium arsenite binds to and results in decreased activity of XPA protein (PMID 28552776)
- sodium arsenite inhibits the reaction [Zinc binds to XPA protein] (PMID 28552776, 36087615)
- [sodium arsenite results in increased abundance of Arsenic] which results in decreased expression of XPA mRNA (PMID 32031413)
- [sodium arsenite results in increased abundance of Arsenic] which results in decreased expression of XPA protein (PMID 32031413)
- trichostatin A inhibits the reaction [[sodium arsenite results in increased abundance of Arsenic] which results in decreased expression of XPA mRNA] (PMID 32031413)
- trichostatin A inhibits the reaction [[sodium arsenite results in increased abundance of Arsenic] which results in decreased expression of XPA protein] (PMID 32031413)
- Zinc inhibits the reaction [sodium arsenite results in decreased activity of XPA protein] (PMID 28552776)
- benzyloxycarbonylleucyl-leucyl-leucine aldehyde inhibits the reaction [sodium arsenite results in decreased expression of XPC protein] (PMID 28237621)
- sodium arsenite inhibits the reaction [Cisplatin results in increased expression of XPC protein] (PMID 21696631, 22331493)
- [sodium arsenite results in decreased expression of XPC protein] which results in increased susceptibility to Cisplatin (PMID 22331493)
- [sodium arsenite results in increased abundance of Arsenic] which results in decreased expression of XPC mRNA (PMID 32188015, 39836092)
- [sodium arsenite results in increased abundance of Arsenic] which results in increased expression of XPR1 mRNA (PMID 39836092)
- [2,2',4,4'-tetrabromodiphenyl ether co-treated with [sodium arsenite results in increased abundance of Arsenic]] results in decreased expression of XRCC1 mRNA (PMID 39922519)
- BIX 01294 inhibits the reaction [[sodium arsenite results in increased abundance of Arsenic] which results in decreased expression of XRCC1 mRNA] (PMID 33378118)
- BIX 01294 inhibits the reaction [[sodium arsenite results in increased abundance of Arsenic] which results in decreased expression of XRCC1 protein] (PMID 33378118)
- Ginkgo biloba extract inhibits the reaction [[sodium arsenite results in increased abundance of Arsenic] which results in decreased expression of XRCC1 mRNA] (PMID 33378118)
- Ginkgo biloba extract inhibits the reaction [[sodium arsenite results in increased abundance of Arsenic] which results in decreased expression of XRCC1 protein] (PMID 33378118)
- [sodium arsenite results in increased abundance of Arsenic] which results in decreased expression of XRCC1 mRNA (PMID 33378118)
- [sodium arsenite results in increased abundance of Arsenic] which results in decreased expression of XRCC1 protein (PMID 33378118)
- [[sodium arsenite results in increased abundance of Arsenic] co-treated with [manganese chloride results in increased abundance of Manganese]] results in decreased expression of XRCC3 mRNA (PMID 39836092)
- [sodium arsenite results in increased abundance of Arsenic] which results in decreased expression of XRCC3 mRNA (PMID 39836092)
- [[sodium arsenite results in increased abundance of Arsenic] co-treated with [manganese chloride results in increased abundance of Manganese]] results in decreased expression of XRCC5 mRNA (PMID 39836092)
- [sodium arsenite results in increased abundance of Arsenic] which results in decreased expression of XRCC5 mRNA (PMID 39836092)
- [sodium arsenite results in increased abundance of Arsenic] which affects the splicing of XRRA1 mRNA (PMID 35072517)
- [[sodium arsenite results in increased abundance of Arsenic] co-treated with [manganese chloride results in increased abundance of Manganese]] results in decreased expression of XYLT1 mRNA (PMID 39836092)
- [sodium arsenite results in increased abundance of Arsenic] which results in decreased expression of XYLT1 mRNA (PMID 39836092)
- [[sodium arsenite results in increased abundance of Arsenic] co-treated with [manganese chloride results in increased abundance of Manganese]] results in increased expression of YAF2 mRNA (PMID 39836092)
- [sodium arsenite results in increased abundance of Arsenic] which results in increased expression of YAF2 mRNA (PMID 39836092)
- [[sodium arsenite results in increased abundance of Arsenic] co-treated with [manganese chloride results in increased abundance of Manganese]] results in decreased expression of YBEY mRNA (PMID 39836092)
- [[sodium arsenite results in increased abundance of Arsenic] co-treated with [manganese chloride results in increased abundance of Manganese]] results in decreased expression of YBX1 mRNA (PMID 39836092)
- [sodium arsenite results in increased abundance of Arsenic] which results in decreased expression of YBX1 mRNA (PMID 39836092)
- [sodium arsenite results in increased abundance of Arsenic] which results in increased expression of YES1 mRNA (PMID 39836092)
- [[sodium arsenite results in increased abundance of Arsenic] co-treated with [manganese chloride results in increased abundance of Manganese]] results in increased expression of YIF1A mRNA (PMID 39836092)
- [sodium arsenite results in increased abundance of Arsenic] which results in increased expression of YIF1B mRNA (PMID 39836092)
- [[sodium arsenite results in increased abundance of Arsenic] co-treated with [manganese chloride results in increased abundance of Manganese]] results in increased expression of YIPF6 mRNA (PMID 39836092)
- [[sodium arsenite results in increased abundance of Arsenic] co-treated with [manganese chloride results in increased abundance of Manganese]] results in decreased expression of YLPM1 mRNA (PMID 39836092)
- [sodium arsenite results in increased abundance of Arsenic] which results in decreased expression of YLPM1 mRNA (PMID 39836092)
- [sodium arsenite co-treated with Tretinoin] results in decreased expression of YRDC protein (PMID 39571964)
- sodium arsenite results in decreased expression of and results in increased activity of YTHDF3 protein (PMID 30528433)
- [[sodium arsenite results in increased abundance of Arsenic] co-treated with [manganese chloride results in increased abundance of Manganese]] results in increased expression of YWHAG mRNA (PMID 39836092)
- [sodium arsenite results in increased abundance of Arsenic] which results in increased expression of YWHAG mRNA (PMID 39836092)
- [sodium arsenite co-treated with Tretinoin] results in decreased expression of YY1 protein (PMID 39571964)
- [[sodium arsenite results in increased abundance of Arsenic] co-treated with [manganese chloride results in increased abundance of Manganese]] results in decreased expression of ZBED5 mRNA (PMID 39836092)
- [sodium arsenite results in increased abundance of Arsenic] which results in decreased expression of ZBED5 mRNA (PMID 39836092)
- [sodium arsenite results in increased abundance of Arsenic] which results in increased expression of ZBTB11 mRNA (PMID 39836092)
- [sodium arsenite results in increased abundance of Arsenic] which results in decreased expression of ZBTB12 mRNA (PMID 39836092)
- [[sodium arsenite results in increased abundance of Arsenic] co-treated with [manganese chloride results in increased abundance of Manganese]] results in decreased expression of ZBTB18 mRNA (PMID 39836092)
- [sodium arsenite results in increased abundance of Arsenic] which results in decreased expression of ZBTB18 mRNA (PMID 39836092)
- [[sodium arsenite results in increased abundance of Arsenic] co-treated with [manganese chloride results in increased abundance of Manganese]] results in increased expression of ZBTB24 mRNA (PMID 39836092)
- [sodium arsenite results in increased abundance of Arsenic] which results in increased expression of ZBTB24 mRNA (PMID 39836092)
- [[sodium arsenite results in increased abundance of Arsenic] co-treated with [manganese chloride results in increased abundance of Manganese]] results in decreased expression of ZBTB25 mRNA (PMID 39836092)
- [sodium arsenite results in increased abundance of Arsenic] which results in decreased expression of ZBTB25 mRNA (PMID 39836092)
- [[sodium arsenite results in increased abundance of Arsenic] co-treated with [manganese chloride results in increased abundance of Manganese]] results in increased expression of ZBTB38 mRNA (PMID 39836092)
- [sodium arsenite results in increased abundance of Arsenic] which results in increased expression of ZBTB38 mRNA (PMID 39836092)
- [[sodium arsenite results in increased abundance of Arsenic] co-treated with [manganese chloride results in increased abundance of Manganese]] results in increased expression of ZBTB39 mRNA (PMID 39836092)
- [[sodium arsenite results in increased abundance of Arsenic] co-treated with [manganese chloride results in increased abundance of Manganese]] results in increased expression of ZBTB40 mRNA (PMID 39836092)
- [sodium arsenite results in increased abundance of Arsenic] which results in increased expression of ZBTB40 mRNA (PMID 39836092)
- [[sodium arsenite results in increased abundance of Arsenic] co-treated with [manganese chloride results in increased abundance of Manganese]] results in increased expression of ZBTB43 mRNA (PMID 39836092)
- [sodium arsenite results in increased abundance of Arsenic] which results in increased expression of ZBTB43 mRNA (PMID 39836092)
- [[sodium arsenite results in increased abundance of Arsenic] co-treated with [manganese chloride results in increased abundance of Manganese]] results in decreased expression of ZBTB44 mRNA (PMID 39836092)
- [sodium arsenite results in increased abundance of Arsenic] which results in increased expression of ZBTB45 mRNA (PMID 39836092)
- [sodium arsenite results in increased abundance of Arsenic] which results in increased expression of ZBTB46 mRNA (PMID 39836092)
- [sodium arsenite results in increased abundance of Arsenic] which results in decreased expression of ZBTB5 mRNA (PMID 39836092)
- [sodium arsenite results in increased abundance of Arsenic] which results in increased expression of ZBTB6 mRNA (PMID 39836092)
- [[sodium arsenite results in increased abundance of Arsenic] co-treated with [manganese chloride results in increased abundance of Manganese]] results in increased expression of ZBTB7A mRNA (PMID 39836092)
- [sodium arsenite results in increased abundance of Arsenic] which results in increased expression of ZBTB7A mRNA (PMID 39836092)
- [sodium arsenite co-treated with Tretinoin] results in increased expression of ZC2HC1A protein (PMID 39571964)
- [sodium arsenite results in increased abundance of Arsenic] which results in decreased expression of ZC3H10 mRNA (PMID 39836092)
- sodium arsenite inhibits the reaction [ZC3H11A protein binds to Ribonucleotides] (PMID 30528433)
- [[sodium arsenite results in increased abundance of Arsenic] co-treated with [manganese chloride results in increased abundance of Manganese]] results in increased expression of ZC3H12C mRNA (PMID 39836092)
- [sodium arsenite results in increased abundance of Arsenic] which results in increased expression of ZC3H12C mRNA (PMID 39836092)
- sodium arsenite results in decreased expression of and results in increased activity of ZC3H15 protein (PMID 30528433)
- [[sodium arsenite results in increased abundance of Arsenic] co-treated with [manganese chloride results in increased abundance of Manganese]] results in increased expression of ZC3H3 mRNA (PMID 39836092)
- [sodium arsenite results in increased abundance of Arsenic] which results in increased expression of ZC3H3 mRNA (PMID 39836092)
- [[sodium arsenite results in increased abundance of Arsenic] co-treated with [manganese chloride results in increased abundance of Manganese]] results in increased expression of ZCCHC10 mRNA (PMID 39836092)
- [sodium arsenite results in increased abundance of Arsenic] which results in increased expression of ZCCHC10 mRNA (PMID 39836092)
- [[sodium arsenite results in increased abundance of Arsenic] co-treated with [manganese chloride results in increased abundance of Manganese]] results in increased expression of ZCCHC7 mRNA (PMID 39836092)
- [sodium arsenite results in increased abundance of Arsenic] which results in increased expression of ZCCHC7 mRNA (PMID 39836092)
- [sodium arsenite results in increased abundance of Arsenic] which results in increased expression of ZCCHC8 mRNA (PMID 39836092)
- [sodium arsenite results in increased abundance of Arsenic] which results in increased expression of ZCCHC9 mRNA (PMID 39836092)
- [[sodium arsenite results in increased abundance of Arsenic] co-treated with [manganese chloride results in increased abundance of Manganese]] results in decreased expression of ZDHHC11 mRNA (PMID 39836092)
- [sodium arsenite results in increased abundance of Arsenic] which results in decreased expression of ZDHHC11 mRNA (PMID 39836092)
- [[sodium arsenite results in increased abundance of Arsenic] co-treated with [manganese chloride results in increased abundance of Manganese]] results in increased expression of ZDHHC14 mRNA (PMID 39836092)
- [sodium arsenite results in increased abundance of Arsenic] which results in increased expression of ZDHHC14 mRNA (PMID 39836092)
- [[sodium arsenite results in increased abundance of Arsenic] co-treated with [manganese chloride results in increased abundance of Manganese]] results in decreased expression of ZDHHC3 mRNA (PMID 39836092)
- [sodium arsenite results in increased abundance of Arsenic] which results in decreased expression of ZDHHC3 mRNA (PMID 39836092)
- [sodium arsenite results in increased abundance of Arsenic] which results in decreased expression of ZDHHC4 mRNA (PMID 39836092)
- [sodium arsenite results in increased abundance of Arsenic] which results in decreased expression of ZDHHC7 mRNA (PMID 39836092)
- [[sodium arsenite results in increased abundance of Arsenic] co-treated with [manganese chloride results in increased abundance of Manganese]] results in increased expression of ZDHHC9 mRNA (PMID 39836092)
- [sodium arsenite results in increased abundance of Arsenic] which results in increased expression of ZDHHC9 mRNA (PMID 39836092)
- 2-(4-morpholinyl)-8-phenyl-4H-1-benzopyran-4-one inhibits the reaction [[sodium arsenite results in increased abundance of Arsenic] which results in increased expression of ZEB1 mRNA] (PMID 39818140)
- 2-(4-morpholinyl)-8-phenyl-4H-1-benzopyran-4-one inhibits the reaction [[sodium arsenite results in increased abundance of Arsenic] which results in increased expression of ZEB1 protein] (PMID 39818140)
- [sodium arsenite results in increased abundance of Arsenic] which results in increased expression of ZEB1 mRNA (PMID 32645460, 39818140)
- [sodium arsenite results in increased abundance of Arsenic] which results in increased expression of ZEB1 protein (PMID 32645460, 39818140)
- [[sodium arsenite results in increased abundance of Arsenic] co-treated with [manganese chloride results in increased abundance of Manganese]] results in decreased expression of ZFAND2B mRNA (PMID 39836092)
- [[sodium arsenite results in increased abundance of Arsenic] co-treated with [manganese chloride results in increased abundance of Manganese]] results in increased expression of ZFAND5 mRNA (PMID 39836092)
- [sodium arsenite results in increased abundance of Arsenic] which results in increased expression of ZFAND5 mRNA (PMID 39836092)
- [sodium arsenite results in increased abundance of Arsenic] which results in increased expression of ZFAND6 mRNA (PMID 39836092)
- [[sodium arsenite results in increased abundance of Arsenic] co-treated with [manganese chloride results in increased abundance of Manganese]] results in decreased expression of ZFHX4 mRNA (PMID 39836092)
- [sodium arsenite results in increased abundance of Arsenic] which results in decreased expression of ZFHX4 mRNA (PMID 39836092)
- [[sodium arsenite results in increased abundance of Arsenic] co-treated with [manganese chloride results in increased abundance of Manganese]] results in increased expression of ZFP36 mRNA (PMID 39836092)
- [sodium arsenite results in increased abundance of Arsenic] which results in increased expression of ZFP36 mRNA (PMID 39836092)
- [sodium arsenite results in increased abundance of Arsenic] which results in decreased expression of ZFP36L1 mRNA (PMID 39836092)
- [sodium arsenite results in increased abundance of Arsenic] which results in increased expression of ZFP37 mRNA (PMID 39836092)
- [[sodium arsenite results in increased abundance of Arsenic] co-treated with [manganese chloride results in increased abundance of Manganese]] results in decreased expression of ZFP62 mRNA (PMID 39836092)
- [[sodium arsenite results in increased abundance of Arsenic] co-treated with [manganese chloride results in increased abundance of Manganese]] results in increased expression of ZFP64 mRNA (PMID 39836092)
- [sodium arsenite results in increased abundance of Arsenic] which results in increased expression of ZFP64 mRNA (PMID 39836092)
- [sodium arsenite results in increased abundance of Arsenic] which results in decreased expression of ZFYVE27 mRNA (PMID 39836092)
- [sodium arsenite results in increased abundance of Arsenic] which results in increased expression of ZKSCAN8 mRNA (PMID 39836092)
- [[sodium arsenite results in increased abundance of Arsenic] co-treated with [manganese chloride results in increased abundance of Manganese]] results in increased expression of ZMAT3 mRNA (PMID 39836092)
- [sodium arsenite results in increased abundance of Arsenic] which results in increased expression of ZMPSTE24 mRNA (PMID 39836092)
- [[sodium arsenite results in increased abundance of Arsenic] co-treated with [manganese chloride results in increased abundance of Manganese]] results in decreased expression of ZMYM3 mRNA (PMID 39836092)
- [sodium arsenite results in increased abundance of Arsenic] which results in decreased expression of ZMYM3 mRNA (PMID 39836092)
- [sodium arsenite results in increased abundance of arsenite] which results in decreased expression of ZMYM3 mRNA (PMID 38630284)
- [sodium arsenite results in increased abundance of Arsenic] which results in increased expression of ZNF100 mRNA (PMID 39836092)
- [[sodium arsenite results in increased abundance of Arsenic] co-treated with [manganese chloride results in increased abundance of Manganese]] results in decreased expression of ZNF106 mRNA (PMID 39836092)
- [sodium arsenite results in increased abundance of Arsenic] which results in decreased expression of ZNF106 mRNA (PMID 39836092)
- [sodium arsenite results in increased abundance of Arsenic] which results in increased expression of ZNF134 mRNA (PMID 39836092)
- [[sodium arsenite results in increased abundance of Arsenic] co-treated with [manganese chloride results in increased abundance of Manganese]] results in increased expression of ZNF138 mRNA (PMID 39836092)
- [sodium arsenite results in increased abundance of Arsenic] which results in increased expression of ZNF138 mRNA (PMID 39836092)
- [sodium arsenite results in increased abundance of Arsenic] which results in increased expression of ZNF140 mRNA (PMID 39836092)
- [sodium arsenite results in increased abundance of Arsenic] which results in increased expression of ZNF141 mRNA (PMID 39836092)
- [sodium arsenite results in increased abundance of Arsenic] which results in increased expression of ZNF160 mRNA (PMID 39836092)
- [sodium arsenite results in increased abundance of Arsenic] which results in decreased expression of ZNF174 mRNA (PMID 39836092)
- [sodium arsenite results in increased abundance of Arsenic] which results in increased expression of ZNF175 mRNA (PMID 39836092)
- [sodium arsenite results in increased abundance of Arsenic] which results in increased expression of ZNF189 mRNA (PMID 39836092)
- [[sodium arsenite results in increased abundance of Arsenic] co-treated with [manganese chloride results in increased abundance of Manganese]] results in increased expression of ZNF2 mRNA (PMID 39836092)
- [[sodium arsenite results in increased abundance of Arsenic] co-treated with [manganese chloride results in increased abundance of Manganese]] results in increased expression of ZNF211 mRNA (PMID 39836092)
- [sodium arsenite results in increased abundance of Arsenic] which results in increased expression of ZNF211 mRNA (PMID 39836092)
- [sodium arsenite results in increased abundance of Arsenic] which results in decreased expression of ZNF217 mRNA (PMID 39836092)
- [[sodium arsenite results in increased abundance of Arsenic] co-treated with [manganese chloride results in increased abundance of Manganese]] results in increased expression of ZNF223 mRNA (PMID 39836092)
- [sodium arsenite results in increased abundance of Arsenic] which results in increased expression of ZNF223 mRNA (PMID 39836092)
- [sodium arsenite results in increased abundance of Arsenic] which results in increased expression of ZNF230 mRNA (PMID 39836092)
- [sodium arsenite results in increased abundance of Arsenic] which results in increased expression of ZNF234 mRNA (PMID 39836092)
- [[sodium arsenite results in increased abundance of Arsenic] co-treated with [manganese chloride results in increased abundance of Manganese]] results in increased expression of ZNF24 mRNA (PMID 39836092)
- [sodium arsenite results in increased abundance of Arsenic] which results in increased expression of ZNF24 mRNA (PMID 39836092)
- [sodium arsenite results in increased abundance of Arsenic] which results in increased expression of ZNF253 mRNA (PMID 39836092)
- [sodium arsenite results in increased abundance of Arsenic] which results in increased expression of ZNF254 mRNA (PMID 39836092)
- [sodium arsenite results in increased abundance of Arsenic] which results in increased expression of ZNF257 mRNA (PMID 39836092)
- [sodium arsenite results in increased abundance of Arsenic] which results in increased expression of ZNF267 mRNA (PMID 39836092)
- [sodium arsenite results in increased abundance of Arsenic] which results in increased expression of ZNF268 mRNA (PMID 39836092)
- [sodium arsenite results in increased abundance of Arsenic] which results in increased expression of ZNF277 mRNA (PMID 39836092)
- [[sodium arsenite results in increased abundance of Arsenic] co-treated with [manganese chloride results in increased abundance of Manganese]] results in increased expression of ZNF28 mRNA (PMID 39836092)
- [sodium arsenite results in increased abundance of Arsenic] which results in increased expression of ZNF28 mRNA (PMID 39836092)
- [[sodium arsenite results in increased abundance of Arsenic] co-treated with [manganese chloride results in increased abundance of Manganese]] results in increased expression of ZNF280B mRNA (PMID 39836092)
- [[sodium arsenite results in increased abundance of Arsenic] co-treated with [manganese chloride results in increased abundance of Manganese]] results in increased expression of ZNF284 mRNA (PMID 39836092)
- [[sodium arsenite results in increased abundance of Arsenic] co-treated with [manganese chloride results in increased abundance of Manganese]] results in increased expression of ZNF286A mRNA (PMID 39836092)
- [sodium arsenite results in increased abundance of Arsenic] which results in increased expression of ZNF286A mRNA (PMID 39836092)
- [[sodium arsenite results in increased abundance of Arsenic] co-treated with [manganese chloride results in increased abundance of Manganese]] results in increased expression of ZNF3 mRNA (PMID 39836092)
- [sodium arsenite results in increased abundance of Arsenic] which results in increased expression of ZNF3 mRNA (PMID 39836092)
- [sodium arsenite results in increased abundance of Arsenic] which results in decreased expression of ZNF318 mRNA (PMID 39836092)
- [[sodium arsenite results in increased abundance of Arsenic] co-treated with [manganese chloride results in increased abundance of Manganese]] results in increased expression of ZNF320 mRNA (PMID 39836092)
- [sodium arsenite results in increased abundance of Arsenic] which results in increased expression of ZNF320 mRNA (PMID 39836092)
- [sodium arsenite results in increased abundance of Arsenic] which results in increased expression of ZNF322 mRNA (PMID 39836092)
- [sodium arsenite results in increased abundance of Arsenic] which results in increased expression of ZNF326 mRNA (PMID 39836092)
- [[sodium arsenite results in increased abundance of Arsenic] co-treated with [manganese chloride results in increased abundance of Manganese]] results in decreased expression of ZNF335 mRNA (PMID 39836092)
- [sodium arsenite results in increased abundance of Arsenic] which results in decreased expression of ZNF335 mRNA (PMID 39836092)
- [[sodium arsenite results in increased abundance of Arsenic] co-treated with [manganese chloride results in increased abundance of Manganese]] results in increased expression of ZNF34 mRNA (PMID 39836092)
- [sodium arsenite results in increased abundance of Arsenic] which results in increased expression of ZNF34 mRNA (PMID 39836092)
- [[sodium arsenite results in increased abundance of Arsenic] co-treated with [manganese chloride results in increased abundance of Manganese]] results in increased expression of ZNF35 mRNA (PMID 39836092)
- [[sodium arsenite results in increased abundance of Arsenic] co-treated with [manganese chloride results in increased abundance of Manganese]] results in increased expression of ZNF354C mRNA (PMID 39836092)
- [sodium arsenite results in increased abundance of Arsenic] which results in increased expression of ZNF354C mRNA (PMID 39836092)
- [sodium arsenite results in increased abundance of Arsenic] which results in increased expression of ZNF362 mRNA (PMID 39836092)
- [[sodium arsenite results in increased abundance of Arsenic] co-treated with [manganese chloride results in increased abundance of Manganese]] results in increased expression of ZNF382 mRNA (PMID 39836092)
- [sodium arsenite results in increased abundance of Arsenic] which results in increased expression of ZNF382 mRNA (PMID 39836092)
- [[sodium arsenite results in increased abundance of Arsenic] co-treated with [manganese chloride results in increased abundance of Manganese]] results in increased expression of ZNF384 mRNA (PMID 39836092)
- [[sodium arsenite results in increased abundance of Arsenic] co-treated with [manganese chloride results in increased abundance of Manganese]] results in increased expression of ZNF391 mRNA (PMID 39836092)
- [sodium arsenite results in increased abundance of Arsenic] which results in increased expression of ZNF398 mRNA (PMID 39836092)
- [sodium arsenite results in increased abundance of Arsenic] which results in increased expression of ZNF41 mRNA (PMID 39836092)
